Possible Homo sapiens genes, matched automatically to the figure's text: PLPPR1, RHOA, LPA

Caption: Schematic diagram showing the modulatory effect of PLPPR1 on RhoA signaling. LPA and CSPG trigger the RhoA signaling cascade, followed by increased phosphorylation of ROCK effector proteins (MLC, MYPT1 and ERM) (green arrows). PLPPR1 associates with RhoGDI (black arrow), resulting in reduced RhoA activation and diminished neurite retraction and cell rounding (red lines and arrow indicate effects of PLPPR1).
Paper: The lipid phosphatase-like protein PLPPR1 associates with RhoGDI1 to modulate RhoA activation in response to axon growth inhibitory molecules. Chinyere Agbaegbu Iweka, et al. J Neurochem. ;157(3):494-507. PMC8106640, F6
Pathway figure: PLPPR1 modulates RhoA-ROCK pathway
